Organism: Vibrio atlanticus (strain LGP32) (Vibrio splendidus (strain Mel32))

Sub-pathway: chorismate from D-erythrose 4-phosphate and phosphoenolpyruvate
Step 2 of 7: 3-dehydroquinate synthase, gene aroB (VS_2871), UniProt B7VLJ6, EC 4.2.3.4
  7-phospho-2-dehydro-3-deoxy-D-arabino-heptonate = 3-dehydroquinate + phosphate [RHEA:21968]
  Cofactors: Co(2+), Zn(2+), NAD(+)
  Location: Cytoplasm
  Evidence for the pathway: by sequence model
Step 4 of 7: Shikimate dehydrogenase (NADP(+)), gene aroE (VS_3117), UniProt B7VMW2, EC 1.1.1.25
  shikimate + NADP(+) = 3-dehydroshikimate + NADPH + H(+) [RHEA:17737]
  Function: Involved in the biosynthesis of the chorismate, which leads to the biosynthesis of aromatic amino acids. Catalyzes the reversible NADPH linked reduction of 3-dehydroshikimate (DHSA) to yield shikimate (SA).
  Evidence for the pathway: by sequence model
Step 6 of 7: 3-phosphoshikimate 1-carboxyvinyltransferase, gene aroA (VS_1079), UniProt B7VM38, EC 2.5.1.19
  3-phosphoshikimate + phosphoenolpyruvate => 5-O-(1-carboxyvinyl)-3-phosphoshikimate + phosphate [RHEA:21256]
  Location: Cytoplasm
  Evidence for the pathway: by sequence model

Pathway: chorismate biosynthesis (metabolic intermediate biosynthesis) in Vibrio atlanticus (strain LGP32) (Vibrio splendidus (strain Mel32)).
